Caption: Folate‐mediated one‐carbon metabolism. Dietary folic acid is metabolized to tetrahydrofolate, which is then activated with a one‐carbon unit to form 10‐formyltetrahydrofolate, 5,10‐methylenetetrahydrofolate, and 5‐methyltetrahydrofolate. Each of these folate cofactors supports a biosynthetic pathway for the synthesis of purines and thymidylate and the remethylation of homocysteine to methionine. Synthesis of methionine requires 5‐methyltetrahydrofolate and vitamin B12. Folic acid is converted to dihydrofolate and then tetrahydrofolate by dihydrofolate reductase, which is dependent on NADPH.
Paper: Safety of folic acid. Martha S. Field, et al. Ann N Y Acad Sci. 2018 Feb;1414(1):59-71. PMC5849489, F1
Pathway figure: Folate‐mediated one‐carbon metabolism
